Ribosomal RNA large subunit methyltransferase E (gene RLME, UniProt Q2GDL7, HMDBP12061); also called 23S rRNA Um2552 methyltransferase, rRNA (uridine-2'-O-)-methyltransferase

Organism: Ehrlichia sennetsu str. Miyayama
EC: 2.1.1.166
Specific function: Specifically methylates the uridine in position 2552 of 23S rRNA at the 2'-O position of the ribose in the fully assembled 50S ribosomal subunit.
Domains: FtsJ (PF01728)

Associated metabolites
2'-O-Methyluridine

Gene Ontology
Cellular component: cytoplasm
Molecular function: rRNA (uridine-2'-O-)-methyltransferase activity

References
PMID 16482227